Organism: Homo sapiens
Source: DIANA-TarBase

Experimentally supported targets (42):
ADNP AHNAK B4GALT1 BCL2L2 CD99 CHMP5 CSNK2A1 CYTH3 EGR1 EHD2 EPHA2 GCC2 GEMIN4 GRINA HDLBP HMGA1 IFIT5 INPPL1 KCNG1 LAPTM4B MAP4 MAZ MED13L MITF PHLDA1
PLEC PPP1R8 PXDN RRP12 SIPA1L3 SLC39A14 SOD2 SRSF2 STARD7 TAGLN2 THBS1 TPM4 TUBB3 VIM WNT5A ZBTB38 ZFP36L1

microRNA: hsa-miR-675-5p
